Tricarboxylic acid cycle and glyoxylate/dicarboxylate metabolism in Haemonchus contortus
Subsystem of Haecon_GEMv05, a genome-scale metabolic model of Haemonchus contortus. It holds 29 reactions and 40 genes.

1. Isocitrate:NADP+ oxidoreductase (decarboxylating) (MAR00710), EC 1.1.1.42
   isocitrate + NADP+ <=> AKG + CO2 + NADPH  (cytosol)
   Genes: V3C99_008366
   Evidence: PMID 10521434, 15173171

2. (S)-malate:NAD+ oxidoreductase (MAR04141), EC 1.1.1.37
   H+ + NADH + OAA <=> malate + NAD+  (mitochondria)
   Genes: V3C99_000087
   Evidence: PMID 6625603, 7305925

3. (S)-malate hydro-lyase (fumarate-forming) (MAR04410), EC 4.2.1.2
   fumarate + H2O <=> malate  (mitochondria)
   Genes: V3C99_002878
   Evidence: PMID 7287666

4. acetyl-CoA:oxaloacetate C-acetyltransferase (thioester-hydrolysing) (MAR04145), EC 2.3.3.1, 2.3.3.3
   acetyl-CoA + H2O + OAA => citrate + CoA + H+  (mitochondria)
   Genes: V3C99_001377
   Evidence: PMID 12549038
   Note: Essentials of Medical Biochemistry: With Clinical Cases (2011) page 130, ISBN:978008091688

5. citrate hydro-lyase (cis-aconitate-forming) (MAR04458), EC 4.2.1.3
   cis-aconitate + H2O <=> citrate  (mitochondria)
   Genes: V3C99_001274
   Evidence: PMID 15263083, 16511074

6. acetyl-CoA:oxaloacetate C-acetyltransferase [(pro-S)-carboxymethyl-forming, ADP-phosphorylating] (MAR04149), EC 2.3.3.8
   ATP + citrate + CoA => acetyl-CoA + ADP + OAA + Pi  (cytosol)
   Genes: V3C99_010482
   Evidence: PMID 1371749, 7417478

7. (S)-malate:NAD+ oxidoreductase (MAR04139), EC 1.1.1.37
   H+ + NADH + OAA <=> malate + NAD+  (cytosol)
   Genes: V3C99_016268
   Evidence: PMID 6625603, 7305925

8. (S)-malate hydro-lyase (fumarate-forming) (MAR04408), EC 4.2.1.2
   fumarate + H2O <=> malate  (cytosol)
   Genes: V3C99_002878
   Evidence: PMID 7287666

9. isocitrate hydro-lyase (cis-aconitate-forming) (MAR04589), EC 4.2.1.3
   cis-aconitate + H2O <=> isocitrate  (mitochondria)
   Genes: V3C99_001274
   Evidence: PMID 15263083, 16511074

10. isocitrate:NAD+ oxidoreductase (decarboxylating) (MAR03957), EC 1.1.1.41
   isocitrate + NAD+ => AKG + CO2 + NADH  (mitochondria)
   Genes: (V3C99_004355 or V3C99_015025) and V3C99_003135 and V3C99_018801

11. Isocitrate:NADP+ oxidoreductase (decarboxylating) (MAR03958), EC 1.1.1.42
   isocitrate + NADP+ <=> AKG + CO2 + NADPH  (mitochondria)
   Genes: V3C99_019171

12. MAR04209, EC 1.2.4.2
   AKG + H+ + thiamin-PP => 3-carboxy-1-hydroxypropyl-ThPP + CO2  (mitochondria)
   Genes: V3C99_010277 or V3C99_010278 or V3C99_015252
   Evidence: PMID 10676873, 3207422, 32160276

13. MAR06413, EC 1.2.4.2
   3-carboxy-1-hydroxypropyl-ThPP + lipoamide => S-succinyldihydrolipoamide + thiamin-PP  (mitochondria)
   Genes: V3C99_010277 or V3C99_010278 or V3C99_015252
   Evidence: PMID 10676873, 32160276

14. succinyl-CoA:enzyme N6-(dihydrolipoyl)lysine S-succinyltransferase (MAR06414), EC 2.3.1.61
   CoA + S-succinyldihydrolipoamide <=> dihydrolipoamide + succinyl-CoA  (mitochondria)
   Genes: V3C99_014716
   Evidence: PMID 8076640, 9620315, 32160276

15. succinyl-CoA:acetoacetate CoA-transferase (MAR03787), EC 2.8.3.5
   acetoacetate + succinyl-CoA => acetoacetyl-CoA + succinate  (mitochondria)
   Genes: V3C99_012644
   Evidence: PMID 8751852

16. Succinate:CoA ligase (GDP-forming) (MAR04147), EC 6.2.1.4
   CoA + GTP + succinate <=> GDP + Pi + succinyl-CoA  (mitochondria)
   Genes: (V3C99_007948 and V3C99_009232) or (V3C99_007948 and V3C99_010971)
   Evidence: PMID 2943604, 3422742, 3956747, 9765291

17. Succinate:CoA ligase (ADP-forming) (MAR04152), EC 6.2.1.5
   ADP + Pi + succinyl-CoA <=> ATP + CoA + succinate  (mitochondria)
   Genes: (V3C99_007948 and V3C99_009232) or (V3C99_007948 and V3C99_010971)
   Evidence: PMID 2943604, 3956747, 9765291

18. succinate:quinone oxidoreductase (MAR04652), EC 1.3.5.1
   fumarate + ubiquinol <=> succinate + ubiquinone  (mitochondria)
   Genes: (V3C99_012920 or V3C99_012921 or V3C99_012922 or V3C99_013149) and V3C99_000883 and V3C99_011898 and V3C99_019186
   Evidence: PMID 2843227

19. glycolate:oxygen 2-oxidoreductase (MAR07706), EC 1.1.3.15
   FAD + glycolate => FADH2 + glyoxalate  (peroxisome)
   Genes: V3C99_015866

20. Glyoxylate:oxygen oxidoreductase (MAR07704), EC 1.1.3.15
   FAD + glyoxalate + H2O => FADH2 + H+ + oxalate  (peroxisome)
   Genes: V3C99_015866

21. L-xylulose 1-phosphate glycolaldehyde-lyase (glycerone-phosphate-forming) (MAR08773), EC 4.1.2.13
   D-xylulose-1-phosphate <=> DHAP + glycolaldehyde  (cytosol)
   Genes: V3C99_002102 or V3C99_002103 or V3C99_002104 or V3C99_002108 or V3C99_002428

22. glycolaldehyde:NAD+ oxidoreductase (MAR08775), EC 1.2.1.4, 1.2.1.5
   glycolaldehyde + H2O + NAD+ => glycolate + 2 H+ + NADH  (cytosol)
   Genes: V3C99_001141 or V3C99_001712

23. hydroxypyruvate carboxy-lyase (glycolaldehyde-forming) (MAR08774)
   H+ + hydroxypyruvate => CO2 + glycolaldehyde  (cytosol)

24. hydroxypyruvate carboxy-lyase (glycolaldehyde-forming) (MAR08777)
   H+ + hydroxypyruvate => CO2 + glycolaldehyde  (mitochondria)

25. glycolaldehyde:NAD+ oxidoreductase (MAR08778), EC 1.2.1.3
   glycolaldehyde + H2O + NAD+ => glycolate + 2 H+ + NADH  (mitochondria)
   Genes: V3C99_001141 or V3C99_001712 or V3C99_013685 or V3C99_013686

26. MAR08780, EC 1.1.1.27
   glyoxalate + H2O + NAD+ => 2 H+ + NADH + oxalate  (cytosol)
   Genes: V3C99_013569 or V3C99_013570 or V3C99_014480

27. ATP:(R)-glycerate 2-phosphotransferase (MAR08781)
   ATP + glycerate => 2-phospho-D-glycerate + ADP + H+  (cytosol)

28. Hydroxypyruvate Reductase (NADH) (MAR01453), EC 1.1.1.27
   3 H+ + 2 hydroxypyruvate + NADH => NAD+ + 2 (S)-Glycerate  (cytosol)
   Genes: V3C99_013569 or V3C99_013570 or V3C99_014480
   Evidence: PMID 14635115, 5635456

29. Malate Dehydrogenase, Peroxisomal (MAR08981)
   NAD+ + malate <=> H+ + NADH + OAA  (peroxisome)
   Evidence: PMID 17173541